NAMPT (nicotinamide phosphoribosyltransferase)
Signalling relations curated in SPIKE. Organism: Homo sapiens.

- Upstream: MYC activates (+) NAMPT by transcription regulation. MYC putative target genes [Zeller 2006, PMID 17093053]
- Interacts with: IFITM3 (IP) [PMID 18486613]; GGT1 (Y2H) [PMID 18486613]; UBE2L6 (Y2H) [PMID 18486613]; ADORA2A (Y2H) [PMID 18486613]; ND1 (IP) [PMID 18486613]; FTL (IP) [PMID 18486613]